Phenylethylamine degradation

Organism: multiple species (generic pathway)
Source: PANTHER Pathway P02766

Phenylethylamine degradation is the breakdown of phenylethylamine to phenylacetate and ultimately to succinyl-CoA for energy production.
Website=www.biocyc.org/Ecoli/Pathways/
Reference: Voet and Voet (textbook) Biochemistry

Steps (the source gives no order; links and order are inferred where one step's product is used by another):

1. State transition
Inputs: phenylethylamine + O2 + H2O
Outputs: NH3 + phenylacetaldehyde + H2O2
Catalysed by: Phenylethylamine oxidase
Where:
  Phenylethylamine oxidase: family of Homo sapiens AOC3, AOC2, AOC1; Arabidopsis thaliana CUAO, AO1, CuAOzeta, At1g31672, At4g12270, CuAOgamma2; Bos taurus O46406, LOC100138645; Escherichia coli K-12 tynA; Macaca mulatta AOC1, AOC2; Mus musculus Aoc1, Aoc3, Aoc1l3, Aoc2, Aoc1l1, Aoc1l2; Pan troglodytes AOC2, AOC1, AOC3; Rattus norvegicus Aoc1, G6pc1; Saccharolobus solfataricus P2 tynA; Schizosaccharomyces pombe 972h- cao2, cao1
Leads to: step 2

2. State transition
Inputs: NAD + phenylacetaldehyde + H2O
Outputs: NADH + phenylacetate
Catalysed by: Phenylacetaldehyde dehydrogenase
Where:
  Phenylacetaldehyde dehydrogenase: family of Escherichia coli K-12 feaB

Members (3): AOC1, AOC2, AOC3